D-alanine metabolism in Homo sapiens
Subsystem of Recon3D, a genome-scale metabolic model of Homo sapiens. It holds 3 reactions and 3 genes.

- H+ [cytosol] + Pyruvate [cytosol] ⇌ H+ [peroxisome/glyoxysome] + Pyruvate [peroxisome/glyoxysome]. Pyruvate peroxisomal transport via proton symport, encoded by SLC16A1 or SLC16A7.
- D-Alanine [cytosol] → D-Alanine [peroxisome/glyoxysome]. D-Alanine transport to perixosome, no gene assigned.
- D-Alanine + H2O + O2 → Hydrogen peroxide + Ammonium + Pyruvate in the peroxisome/glyoxysome. D-Alanine Oxidase (x) (EC 1.4.3.19, 1.4.3.3), encoded by DAO.